C5-branched dibasic acid metabolism in Homo sapiens
Subsystem of Swainston2016 - Reconstruction of human metabolic network (Recon 2.2) (BioModels MODEL1603150001), a genome-scale metabolic model of Homo sapiens. It holds 8 reactions and 3 genes.

reaction | equation | compartment | EC | gene rule | PMID
ITCOAL1m: Itaconate--CoA ligase (GDP-forming), mitochondrial | coenzyme A(4-) + GTP(4-) + itaconate(2-) ⇌ phosphate + GDP(3-) + itaconyl-CoA(5-) | mitochondrion | 6.2.1.4 | SUCLG1 [HGNC:11449] and SUCLG2 [HGNC:11450] | 13783048
MECOAS1m: mesaconate--CoA ligase (GDP-forming) | coenzyme A(4-) + GTP(4-) + mesaconate(2-) ⇌ phosphate + GDP(3-) + mesaconyl-CoA | mitochondrion | 6.2.1.4 | - | 13783048
MECOALm: mesaconate--CoA ligase (ADP-forming), mitochondrial | coenzyme A(4-) + ATP(4-) + mesaconate(2-) ⇌ ADP(3-) + phosphate + mesaconyl-CoA | mitochondrion | 6.2.1.5 | - | 13783048
ITCOALm: Itaconate--CoA ligase (ADP-forming), mitochondrial | coenzyme A(4-) + ATP(4-) + itaconate(2-) ⇌ ADP(3-) + phosphate + itaconyl-CoA(5-) | mitochondrion | 6.2.1.5 | SUCLA2 [HGNC:11448] and SUCLG1 [HGNC:11449] | 13783048
CITMCOAHm: L-Citramalyl-CoA hydro-lyase, mitochondrial | H2O + itaconyl-CoA(5-) ⇌ (3S)-citramalyl-CoA(5-) | mitochondrion | 4.2.1.56 | - | 13502348, 13783048
CITMCOALm: L-Citramalyl-CoA pyruvate-lyase | (3S)-citramalyl-CoA(5-) → pyruvate + acetyl-CoA(4-) | mitochondrion | 4.1.3.25 | - | 13783048
MGACONm: methylglutaconase, mitochondrial | (3S)-citramalyl-CoA(5-) ⇌ H2O + mesaconyl-CoA | mitochondrion | - | - | 13783048
MESCOALm: Mesaconyl-CoA pyruvate-lyase | H2O + mesaconyl-CoA → pyruvate + acetyl-CoA(4-) | mitochondrion | 4.1.3.25 | - | 13783048